Drug: Mebutamate (JAN/USAN)
KEGG drug D01807
Also called: Capla (TN); Dormate (TN)

[Properties]
Formula: C10H20N2O4
Exact mass: 232.1423
Mol weight: 232.28

[Efficacy]
Antianxiety, Antihypertensive

[Interactions]
Drug interaction

[Class]
Neuropsychiatric agent
DG02007  Antianxiety, carbamate derivatives

[Classification]
Anatomical Therapeutic Chemical (ATC) classification > N NERVOUS SYSTEM > N05 PSYCHOLEPTICS > N05B ANXIOLYTICS > N05BC Carbamates > N05BC04 Mebutamate
Drug groups > Neuropsychiatric agent > DG02007  Antianxiety, carbamate derivatives

[Comment]
Carbamate derivative
ATC code: N05BC04

[Cross-references]
CAS: 64-55-1
PubChem: 7848869
LigandBox: D01807
NIKKAJI: J1.403F
